Pathway figure: Pathways for UDP-sugar release
Paper: UDP-Sugars as Extracellular Signaling Molecules: Cellular and Physiologic Consequences of P2Y14 Receptor Activation. Eduardo R. Lazarowski, et al. Mol Pharmacol. 2015 Jul;88(1):151-160. PMC4468635, Fig. 1
Possible Homo sapiens genes, matched automatically to the figure's text: SLC17A9

Caption: Pathways for UDP-sugar release. UDP-glucose (UDPG) and other UDP-sugars are synthesized in the cytosol and enter the secretory pathway via ER/Golgi-resident SLC35 transporters, using UMP as antiporter substrates. ER/Golgi UDP-sugars are used for glycosylation, yielding UDP as a reaction product, and UDP is metabolized to UMP. (i) Residual UDP-sugars in the ER/Golgi lumen are released as cargo via the constitutive secretory pathway. (ii) Unlike ATP and UTP, UDP-sugars are not predicted to be substrates of the vesicular nucleotide transporter (VNUT), but Golgi-derived vesicles are a source of UDP-sugars in specialized granules susceptible to Ca2+-regulated exocytosis. Not shown: Golgi UDP is released with UDP-sugars. Whether pannexin 1 mediates the release of cytosolic UDP-sugars is not known. PPi, pyrophosphate; G-1P, glucose-1P.
